Fpr-rs3 (MGI:MGI:1278318)
Organism: Mus musculus
Type: Gene Ontology causal activity model

Annotated activities:
- Fpr-rs3 has N-formyl peptide receptor activity [PMID 22859307]